UMP biosynthesis via de novo pathway in Pseudomonas putida (strain GB-1)

Class: Pyrimidine metabolism

Sub-pathway: (S)-dihydroorotate from bicarbonate
Step 2 of 3: Aspartate carbamoyltransferase catalytic subunit, gene pyrB (PputGB1_5048), UniProt B0KM23, EC 2.1.3.2
  carbamoyl phosphate + L-aspartate = N-carbamoyl-L-aspartate + phosphate + H(+) [RHEA:20013]
  Function: Catalyzes the condensation of carbamoyl phosphate and aspartate to form carbamoyl aspartate and inorganic phosphate, the committed step in the de novo pyrimidine nucleotide biosynthesis pathway.
  Evidence for the pathway: by sequence model
Step 3 of 3: Dihydroorotase, gene pyrC (PputGB1_4326), UniProt B0KUE9, EC 3.5.2.3
  (S)-dihydroorotate + H2O = N-carbamoyl-L-aspartate + H(+) [RHEA:24296]
  Cofactors: Zn(2+)
  Function: Catalyzes the reversible cyclization of carbamoyl aspartate to dihydroorotate.
  Evidence for the pathway: by sequence model

Sub-pathway: orotate from (S)-dihydroorotate (quinone route)
Step 1 of 1: Dihydroorotate dehydrogenase (quinone), gene pyrD (PputGB1_1606), UniProt B0KG90, EC 1.3.5.2
  (S)-dihydroorotate + a quinone = orotate + a quinol [RHEA:30187]
  Cofactors: FMN
  Location: Cell membrane; Peripheral membrane protein
  Function: Catalyzes the conversion of dihydroorotate to orotate with quinone as electron acceptor.
  Evidence for the pathway: by sequence model

Sub-pathway: UMP from orotate
Step 1 of 2: Orotate phosphoribosyltransferase, gene pyrE (PputGB1_5340), UniProt B0KQ92, EC 2.4.2.10
  orotidine 5'-phosphate + diphosphate = orotate + 5-phospho-alpha-D-ribose 1-diphosphate [RHEA:10380]
  Cofactors: Mg(2+)
  Function: Catalyzes the transfer of a ribosyl phosphate group from 5-phosphoribose 1-diphosphate to orotate, leading to the formation of orotidine monophosphate (OMP).
  Evidence for the pathway: by sequence model
Step 2 of 2: Orotidine 5'-phosphate decarboxylase, gene pyrF (PputGB1_1394), UniProt B0KUJ6, EC 4.1.1.23
  orotidine 5'-phosphate + H(+) = UMP + CO2 [RHEA:11596]
  Function: Catalyzes the decarboxylation of orotidine 5'-monophosphate (OMP) to uridine 5'-monophosphate (UMP).
  Evidence for the pathway: by sequence model
